One subsystem of Thomas2014 - The effect of aspirin resistance on platelet metabolism (constraint-based modelling) (BioModels MODEL1401290000), a genome-scale metabolic model of an unnamed organism: 11 reactions and 11 genes.

1. Deoxyribokinase, EC 2.7.1.15
   Deoxyribose cytosol + ATP cytosol → 2-Deoxy-D-ribose 5-phosphate cytosol + ADP cytosol + H+ cytosol  (cytosol)
   Genes: 64080

2. deoxyribose-phosphate aldolase, EC 4.1.2.4
   2-Deoxy-D-ribose 5-phosphate cytosol → Acetaldehyde cytosol + Glyceraldehyde 3-phosphate cytosol  (cytosol)

3. transaldolase, EC 2.2.1.2
   Glyceraldehyde 3-phosphate cytosol + Sedoheptulose 7-phosphate cytosol ⇌ D-Erythrose 4-phosphate cytosol + D-Fructose 6-phosphate cytosol  (cytosol)
   Genes: 6888

4. transketolase, EC 2.2.1.1
   D-Erythrose 4-phosphate cytosol + D-Xylulose 5-phosphate cytosol ⇌ D-Fructose 6-phosphate cytosol + Glyceraldehyde 3-phosphate cytosol  (cytosol)
   Genes: 7086

5. transketolase, EC 2.2.1.1
   alpha-D-Ribose 5-phosphate cytosol + D-Xylulose 5-phosphate cytosol ⇌ Sedoheptulose 7-phosphate cytosol + Glyceraldehyde 3-phosphate cytosol  (cytosol)
   Genes: 7086

6. phosphoribosylpyrophosphate synthetase, EC 2.7.6.1
   alpha-D-Ribose 5-phosphate cytosol + ATP cytosol ⇌ 5-Phospho-alpha-D-ribose 1-diphosphate cytosol + H+ cytosol + AMP cytosol  (cytosol)
   Genes: 5634 or 221823 or 5631

7. glucose 6-phosphate dehydrogenase, EC 1.1.1.363, 1.1.1.49
   Nicotinamide adenine dinucleotide phosphate cytosol + D-Glucose 6-phosphate cytosol → 6-phospho-D-glucono-1,5-lactone cytosol + Nicotinamide adenine dinucleotide phosphate - reduced cytosol + H+ cytosol  (cytosol)
   Genes: 2539

8. 6-phosphogluconolactonase, EC 3.1.1.31
   6-phospho-D-glucono-1,5-lactone cytosol + H2O cytosol → 6-Phospho-D-gluconate cytosol + H+ cytosol  (cytosol)
   Genes: 25796

9. phosphogluconate dehydrogenase, EC 1.1.1.351, 1.1.1.44
   6-Phospho-D-gluconate cytosol + Nicotinamide adenine dinucleotide phosphate cytosol → Nicotinamide adenine dinucleotide phosphate - reduced cytosol + D-Ribulose 5-phosphate cytosol + CO2 cytosol  (cytosol)
   Genes: 5226

10. ribose-5-phosphate isomerase, EC 5.3.1.6
   alpha-D-Ribose 5-phosphate cytosol ⇌ D-Ribulose 5-phosphate cytosol  (cytosol)
   Genes: 22934

11. phosphopentomutase, EC 5.4.2, 5.4.2.2, 5.4.2.7
   alpha-D-Ribose 1-phosphate cytosol ⇌ alpha-D-Ribose 5-phosphate cytosol  (cytosol)
   Genes: 5236

Subsystem: Pentose Phosphate Pathway